L-tryptophan biosynthesis in Paracidovorax citrulli (strain AAC00-1) (Acidovorax citrulli)

Class: Amino-acid biosynthesis

Sub-pathway: L-tryptophan from chorismate
Step 2 of 5: Anthranilate phosphoribosyltransferase, gene trpD (Aave_0585), UniProt A1TJQ1, EC 2.4.2.18
  N-(5-phospho-beta-D-ribosyl)anthranilate + diphosphate = 5-phospho-alpha-D-ribose 1-diphosphate + anthranilate [RHEA:11768]
  Cofactors: Mg(2+)
  Evidence for the pathway: by sequence model
Step 4 of 5: Indole-3-glycerol phosphate synthase, gene trpC (Aave_0586), UniProt A1TJQ2, EC 4.1.1.48
  1-(2-carboxyphenylamino)-1-deoxy-D-ribulose 5-phosphate + H(+) = (1S,2R)-1-C-(indol-3-yl)glycerol 3-phosphate + CO2 + H2O [RHEA:23476]
  Evidence for the pathway: by sequence model
Step 5 of 5: Tryptophan synthase beta chain, gene trpB (Aave_1215), UniProt A1TLG8, EC 4.2.1.20
  (1S,2R)-1-C-(indol-3-yl)glycerol 3-phosphate + L-serine = D-glyceraldehyde 3-phosphate + L-tryptophan + H2O [RHEA:10532]
  Cofactors: pyridoxal 5'-phosphate
  Evidence for the pathway: by sequence model
